A mathematical model

Compartments: compartment (size 1)

Species
- R_1_D: initial 5640
- R_2_D: initial 3600
- R_1_DE: initial 5640
- R_2_DE: initial 3600
- C_1: initial 0
- C_2: initial 0
- C_3: initial 0
- L: initial 1; fixed

Reactions
1. C_2_Formation: R_2_D + L => C_2
   rate = compartment * k_wt_on_2 * R_2_D * L
2. C_2_Elimination: C_2 => (nothing)
   rate = compartment * k_wt_e_2 * C_2
3. C_1_Dissociation: C_1 => R_1_D + L
   rate = compartment * k_off_1 * C_1
4. C_1_Elimination: C_1 => (nothing)
   rate = compartment * k_e_1 * C_1
5. C_3_Elimination: C_3 => (nothing)
   rate = compartment * k_e_3 * C_3
6. C_2_Dissociation: C_2 => R_2_D + L
   rate = compartment * k_wt_off_2 * C_2
7. C_3_Uncoupling_1: C_3 => C_1 + R_2_D
   rate = compartment * k_u_2 * C_3
8. C_3_Uncoupling_2: C_3 => C_2 + R_1_D
   rate = compartment * k_u_1 * C_3
9. C_1_Formation: R_1_D + L => C_1
   rate = compartment * k_on_1 * R_1_D * L
10. C_3_Coupling_1: C_1 + R_2_D => C_3
   rate = compartment * k_c_2 * C_1 * R_2_D
11. C_3_Coupling_2: C_2 + R_1_D => C_3
   rate = compartment * k_c_1 * C_2 * R_1_D

Rules and equations
- V_2 = ModelValue_16 * (ModelValue_14 + ModelValue_17)
- D = ModelValue_4 + ModelValue_15
- V_1 = ModelValue_16 * (ModelValue_3 + ModelValue_17)
- k_on_prime_1 = ModelValue_1 / (ModelValue_26 * V_1)
- b_2 = (ModelValue_16 / (ModelValue_18 * R_2_D))^0.5
- k_diff_2 = 2 * ModelValue_18 * ModelValue_22 / (ModelValue_16 * ln(b_2 / ModelValue_17))
- k_on_prime_2 = ModelValue_6 / (ModelValue_26 * V_2)
- b_1 = (ModelValue_16 / (ModelValue_18 * R_1_D))^0.5
- k_diff_1 = 2 * ModelValue_18 * ModelValue_22 / (ModelValue_16 * ln(b_1 / ModelValue_17))
- k_c_1 = (1 / k_diff_1 + 1 / k_on_prime_1)^(-1)
- k_c_2 = (1 / k_diff_2 + 1 / k_on_prime_2)^(-1)
- gamma_1 = k_on_prime_1 / (k_diff_1 + k_on_prime_1)
- k_e_3 = k_e_1 + k_wt_e_2
- gamma_2 = k_on_prime_2 / (k_diff_2 + k_on_prime_2)
- k_u_2 = (1 - gamma_2) * k_wt_off_2
- k_u_1 = (1 - gamma_1) * k_off_1

Parameters
k_off_1 = 0.24; k_on_1 = 0.09; k_e_1 = 0.15; h_1 = 90; D_1 = 2.2e-10; k_wt_off_2 = 0.66; k_wt_on_2 = 0.22; k_wt_e_2 = 0.046; k_K133A_off_2 = 1.08; k_K133A_on_2 = 0.041; k_K133A_e_2 = 0.046; k_R144A_off_2 = 2.58
k_R144A_on_2 = 0.021; k_R144A_e_2 = 0.046; h_2 = 50; D_2 = 1e-10; A = 900; a = 0.00485; Pi = 3.14159; N_av = 6.02214e+23; ModelValue_16 (Initial for A) = 900; ModelValue_22 (Initial for D) = 3.2e-10; ModelValue_4 (Initial for D_1) = 2.2e-10; ModelValue_15 (Initial for D_2) = 1e-10
ModelValue_26 (Initial for N_av) = 6.02214e+23; ModelValue_18 (Initial for Pi) = 3.14159; ModelValue_17 (Initial for a) = 0.00485; ModelValue_3 (Initial for h_1) = 90; ModelValue_14 (Initial for h_2) = 50; ModelValue_1 (Initial for k_on_1) = 0.09; ModelValue_6 (Initial for k_wt_on_2) = 0.22

Initial assignments
- ModelValue_16 = A
- ModelValue_22 = D
- ModelValue_4 = D_1
- ModelValue_15 = D_2
- ModelValue_26 = N_av
- ModelValue_18 = pi
- ModelValue_17 = a
- ModelValue_3 = h_1
- ModelValue_14 = h_2
- ModelValue_1 = k_on_1
- ModelValue_6 = k_wt_on_2

This is DoldánMartelli2013 - A Mathematical Model for the Rational Design of Chimeric Ligands in Selective Drug Therapies (BioModels MODEL1907310001).

Publication: PMID 23887616

This model attempts to provide a mathematical framework for describing the dynamics of receptor-drug complex formation of chimeric drugs.
Publication: A mathematical model for the rational design of chimeric ligands in selective drug therapies. | Doldán-Martelli V, Guantes R, Míguez DG | CPT: pharmacometrics & systems pharmacology , 1/ 2013 , Volume 2 , pages: e26 , PubMed ID: 23887616 | Departamento de Física de la Materia Condensada and Instituto Nicolás Cabrera, and IFIMAC Universidad Autónoma de Madrid, Facultad de Ciencias, Madrid, Spain. | Chimeric drugs with selective potential toward specific cell types constitute one of the most promising forefronts of modern Pharmacology. We present a mathematical model to test and optimize these synthetic constructs, as an alternative to conventional empirical design. We take as a case study a chimeric construct composed of epidermal growth factor (EGF) linked to different mutants of interferon (IFN). Our model quantitatively reproduces all the experimental results, illustrating how chimeras using mutants of IFN with reduced affinity exhibit enhanced selectivity against cell overexpressing EGF receptor. We also investigate how chimeric selectivity can be improved based on the balance between affinity rates, receptor abundance, activity of ligand subunits, and linker length between subunits. The simplicity and generality of the model facilitate a straightforward application to other chimeric constructs, providing a quantitative systematic design and optimization of these selective drugs against certain cell-based diseases, such as Alzheimer's and cancer.CPT: Pharmacometrics & Systems Pharmacology (2013) 2, e26; doi:10.1038/psp.2013.2; advance online publication 13 February 2013.